Data on one enzyme class from the literature (BRENDA) (part 4 of 7)
Reaction: catechol + O2 = 2-hydroxymuconate-6-semialdehyde

Ki:
- 0.00056 mM for 1-naphthoquinoline; Pseudomonas putida [Kobayashi 1995]
- 0.0049 mM for o-aminophenol; Pseudomonas putida [Kobayashi 1995]
- 0.0093 mM for o-Nitrophenol; Pseudomonas putida [Kobayashi 1995]
- 0.014 mM for 3-chlorocatechol; Pseudomonas putida [Klecka 1981]
- 0.017 mM for 4-Chlorocatechol (in the presence of mercaptoethanol); Pseudomonas putida mt-2 [Bartels 1984]
- 0.023 mM for 3-chlorocatechol; Pseudomonas putida mt-2 [Bartels 1984]
- 0.042 mM for m-Nitrophenol; Pseudomonas putida [Kobayashi 1995]
- 0.05 mM for 4-Chlorocatechol; Pseudomonas putida [Klecka 1981]
- 0.056 mM for o-fluorophenol; Pseudomonas putida [Kobayashi 1995]
- 0.111 mM for p-nitrophenol; Pseudomonas putida [Kobayashi 1995]
- 0.126 mM for 4-Methyl-2-nitrophenol; Pseudomonas putida [Kobayashi 1995]
- 0.15 mM for 2-Pentanone; Pseudomonas putida [Bertini 1994b]
- 0.205 mM for nitrobenzene; Pseudomonas putida [Kobayashi 1995]
- 0.21 mM for acetophenone; Pseudomonas putida [Bertini 1994b]
- 0.23 mM for 2-hydroxyacetophenone; Pseudomonas putida [Bertini 1994b]
- 0.23 mM for 2-methoxyphenol; Pseudomonas putida [Bertini 1994b]
- 0.311 mM for m-fluorophenol; Pseudomonas putida [Kobayashi 1995]
- 0.35 mM for 2-butanone; Pseudomonas putida [Bertini 1994b]
- 0.452 mM for p-fluorophenol; Pseudomonas putida [Kobayashi 1995]
- 0.52 mM for 2-chlorophenol; Pseudomonas putida [Bertini 1994b]
- 0.56 mM for 2-Fluorophenol; Pseudomonas putida [Bertini 1994b]
- 0.58 mM for n-Pentanol; Pseudomonas putida [Bertini 1994b]
- 1.4 mM for benzyl alkohol; Pseudomonas putida [Bertini 1994b]
- 1.7 mM for n-butanol; Pseudomonas putida [Bertini 1994b]
- 1.7 mM for phenol; Pseudomonas putida [Kobayashi 1995]
- 13 mM for acetone; Pseudomonas putida [Kobayashi 1995]
- 14.7 mM for m-Hydroxybenzoate; Pseudomonas putida [Kobayashi 1995]
- 147 mM for ethanol; Pseudomonas putida [Bertini 1994b]
- 21 mM for n-Propanol; Pseudomonas putida [Bertini 1994b]
- 22 mM for acetone; Pseudomonas putida [Bertini 1994b]
- 3 mM for 3-Pentanone; Pseudomonas putida [Bertini 1994b]
- 34 mM for (1R,2R)-trans-1,2-cyclohexanediol; Pseudomonas putida [Kobayashi 1995]
- 4.9 mM for benzoate; Pseudomonas putida [Kobayashi 1995]
- 43 mM for (1S,2S)-trans-1,2-cyclohexanediol; Pseudomonas putida [Kobayashi 1995]
- 480 mM for methanol; Pseudomonas putida [Bertini 1994b]
- 5.2 mM for salicylate; Pseudomonas putida [Kobayashi 1995]
- 5.3 mM for 2-hydroxybenzyl alkohol; Pseudomonas putida [Bertini 1994b]
- 7.1 mM for phenol; Pseudomonas putida [Bertini 1994b]
- 7.4 mM for Tiron; Pseudomonas putida [Klecka 1981]
- 720 mM for t-butanol; Pseudomonas putida [Bertini 1994b]
- 90 mM for i-Propanol; Pseudomonas putida [Bertini 1994b]

KM:
- Km determination for enzymes from hypoxic and nonhypoxic pseudomonads, Km for oxygen approximately five-fold lower under hypoxic conditions for hypoxic strains; Pseudomonas fluorescens, Pseudomonas sp., Pseudomonas putida, Burkholderia cepacia, Ralstonia pickettii [Kukor 1996]
- Km of wild-type and hybride enzymes; Escherichia coli [Williams 1990]
- Km of wild-type and mutant enzymes; Pseudomonas putida [Cerdan 1994]
- 0.0003 mM for 2,2',3-trihydroxybiphenylether (pH and temperature not specified in the publication); Pseudomonas sp. HB01 [Hassan 2014b]
- 0.0009 mM for 4-Chlorocatechol (strain 1YB2, pH 7.5, 25°C); Pseudomonas sp. [Junca 2004]
- 0.001 mM for 3-methylcatechol; Pseudomonas sp. [Murakami 1998]
- 0.001 mM for catechol (wildtype); Pseudomonas stutzeri [Siani 2006]
- 0.00102 mM for 4-Chlorocatechol; Pseudomonas putida [Kobayashi 1995]
- 0.0011 mM for catechol (strain 1YB2, pH 7.5, 25°C); Pseudomonas sp. [Junca 2004]
- 0.0012 mM for 2,3-Dihydroxybiphenyl (pH and temperature not specified in the publication); Pseudomonas sp. HB01 [Hassan 2014b]
- 0.00129 mM for 4-methylcatechol; Pseudomonas putida [Kobayashi 1995]
- 0.0014 mM for catechol; Pseudomonas putida [Cerdan 1995]
- 0.00147 mM for catechol (25°C, pH 7.2, wild-type enzyme); Acinetobacter sp. [Takeo 2007a]
- 0.0015 mM for 3-methylcatechol (strain 1YB2, pH 7.5, 25°C); Pseudomonas sp. [Junca 2004]
- 0.0015 mM for catechol (wild type enzyme, pH 7.5, 25°C); Pseudomonas stutzeri [Viggiani 2004]
- 0.0016 mM for 4-Chlorocatechol (strain 1YdBTEX2, pH 7.5, 25°C); Pseudomonas sp. [Junca 2004]
- 0.0016 mM for catechol (pH 7.5, 25°C); Saccharolobus solfataricus [Izzo 2005]
- 0.00164 mM for 3-methylcatechol; Pseudomonas putida [Kobayashi 1995]
- 0.0017 mM for 3-methylcatechol (pH 7.5,25 °C); Saccharolobus solfataricus [Izzo 2005]
- 0.0017 mM for 4-methylcatechol; Pseudomonas putida [Cerdan 1995]
- 0.0018 mM for 3-methylcatechol; Pseudomonas putida [Cerdan 1995]
- 0.00187 mM for 3,5-dichlorocatechol; Pseudomonas putida [Kobayashi 1995]
- 0.00187 mM for catechol; Pseudomonas putida [Kobayashi 1995]
- 0.0019 mM for 4-methylcatechol (strain 1YB2, pH 7.5, 25°C); Pseudomonas sp. [Junca 2004]
- 0.002 mM for catechol (metapyrocatechase 2); Pseudomonas aeruginosa [Kataeva 1990]
- 0.00204 mM for 3-methoxycatechol; Pseudomonas putida [Kobayashi 1995]
- 0.0024 mM for 3-methylcatechol; Escherichia coli [Cerdan 1995]
- 0.00248 mM for catechol (25°C, pH 7.2, mutant enzyme E286K); Acinetobacter sp. [Takeo 2007a]
- 0.0025 mM for 4-methylcatechol (pH 8.0, 35°C, immobilized enzyme); Stenotrophomonas maltophilia [Wojcieszynska 2012]
- 0.0025 mM for catechol; Pseudomonas putida [Hori 1973]
- 0.0025 mM for catechol (strain 1YdBTEX2, pH 7.5, 25°C); Pseudomonas sp. [Junca 2004]
- 0.00252 mM for catechol (recombinant Escherichia coli BL21-C23O cell, pH and temperature not specified in the publication); Sphingobium yanoikuyae [Liu 2019]
- 0.0029 mM for catechol (native enzyme, pH 7.5, 25°C); Pseudomonas sp. [Okuta 2003]
- 0.003 mM for 4-methylcatechol (pH 7.5, 25°C); Saccharolobus solfataricus [Izzo 2005]
- 0.0032 mM for 3-methylcatechol (strain 1YdBTEX2, pH 7.5, 25°C); Pseudomonas sp. [Junca 2004]
- 0.00341 mM for catechol (crude enzyme, pH and temperature not specified in the publication); Sphingobium yanoikuyae [Liu 2019]
- 0.0036 mM for 3-methylcatechol (pH 7.5, 60°C); Saccharolobus solfataricus [Izzo 2005]
- 0.0038 mM for 3-methylcatechol (wildtype); Pseudomonas stutzeri [Siani 2006]
- 0.0038 mM for catechol (native enzyme, pH 7.5, 25°C); Sphingomonas sp. [Okuta 2003]
- 0.0039 mM for catechol; Pseudomonas sp. [Murakami 1998]
- 0.004 mM for catechol; Escherichia coli [Cerdan 1995]
- 0.0041 mM for catechol (metapyrocatechase 1); Pseudomonas aeruginosa [Kataeva 1990]
- 0.005 mM for catechol (Y255F mutant enzyme, pH 7.5, 25°C); Pseudomonas stutzeri [Viggiani 2004]
- 0.0052 mM for 4-methylcatechol (strain 1YdBTEX2, pH 7.5, 25°C); Pseudomonas sp. [Junca 2004]
- 0.0055 mM for 3,5-dimethylcatechol (mutant T249A); Pseudomonas stutzeri [Siani 2006]
- 0.0059 mM for catechol (pH 7.5, 60°C); Saccharolobus solfataricus [Izzo 2005]
- 0.006 mM for 4-methylcatechol; Escherichia coli [Cerdan 1995]
- 0.0065 mM for 4-n-butylcatechol (25°C, pH 7.2); Pseudomonas putida [Takeo 2007b]
- 0.007 mM for O2; Pseudomonas putida mt-2 [Nakai 1983]
- 0.0074 mM for 3,5-dimethylcatechol (mutant T249G); Pseudomonas stutzeri [Siani 2006]
- 0.008 mM for 4-methylcatechol (metapyrocatechase 2); Pseudomonas aeruginosa [Kataeva 1990]
- 0.0084 mM for 4-methylcatechol (25°C, pH 7.2); Pseudomonas putida [Takeo 2007b]
- 0.009 mM for O2; Pseudomonas putida [Hori 1973]
- 0.0097 mM for 3,5-dimethylcatechol (mutant T249S); Pseudomonas stutzeri [Siani 2006]
- 0.01 mM for 3-methylcatechol (metapyrocatechase 2); Pseudomonas aeruginosa [Kataeva 1990]
- 0.01 mM for catechol (wild type C23O); Pseudomonas sp. [Wei 2009]
- 0.0106 mM for 3-methylcatechol; Pseudomonas putida [Klecka 1981]
- 0.0109 mM for 4-methylcatechol; Pseudomonas sp. [Murakami 1998]
- 0.011 mM for catechol (57°C); Pseudomonas sp. [Jiang 2004]
- 0.0112 mM for catechol (pH and temperature not specified in the publication); Oceanimonas marisflavi [Li 2021]
- 0.0115 mM for 3-methylcatechol (mutant T249S); Pseudomonas stutzeri [Siani 2006]
- 0.012 mM for 4-methylcatechol (pH 7.5, 60°C); Saccharolobus solfataricus [Izzo 2005]
- 0.0143 mM for 3-methylcatechol (mutant T249A); Pseudomonas stutzeri [Siani 2006]
- 0.015 mM for catechol; Pseudomonas putida [Arciero 1985]
- 0.02 mM for 4-methylcatechol (metapyrocatechase 1); Pseudomonas aeruginosa [Kataeva 1990]
- 0.02 mM for catechol (hybrid enzyme, pH 7.5, 25°C); Pseudomonas sp., Sphingomonas sp. [Okuta 2003]
- 0.02036 mM for catechol (pH 8.0, 30°C); Thauera sp. K11 [Xi 2018]
- 0.0215 mM for 3,5-dimethylcatechol (wildtype); Pseudomonas stutzeri [Siani 2006]
- 0.022 mM for catechol; Pseudomonas putida [Klecka 1981]
- 0.0225 mM for catechol (mutant T249S); Pseudomonas stutzeri [Siani 2006]
- 0.0228 mM for Protocatechualdehyde; Pseudomonas putida [Kobayashi 1995]
- 0.0234 mM for catechol (25°C, pH 7.2); Pseudomonas putida [Takeo 2007b]
- 0.0237 mM for 3,5-dimethylcatechol (mutant T249G); Pseudomonas stutzeri [Siani 2006]
- 0.0266 mM for 3-methylcatechol (mutant T249G); Pseudomonas stutzeri [Siani 2006]
- 0.03 mM for 3-methylcatechol (pH and temperature not specified in the publication); Pseudomonas sp. HB01 [Hassan 2014b]
- 0.035 mM for 3-methylcatechol (pH not specified in the publication, temperature not specified in the publication); Pseudomonas sp. HA10 [Hassan 2017]
- 0.037 mM for catechol (mutant T249A); Pseudomonas stutzeri [Siani 2006]
- 0.037 mM for catechol (pH 5.0, 35°C, mutant R296Q); Planococcus sp. (in: Bacteria) [Hupert-Kocurek 2013b]
- 0.0381 mM for 3,5-dimethylcatechol (mutant T249A); Pseudomonas stutzeri [Siani 2006]
- 0.03935 mM for catechol (pH 7.5, 30°C); Rhodococcus sp. 2G [Zeng 2020]
- 0.04 mM for catechol (mutated C23O: A229C, H294C); Pseudomonas sp. [Wei 2009]
- 0.04 mM for catechol (pH 7.0, 35°C, mutant A23T/F212S); Planococcus sp. (in: Bacteria) [Hupert-Kocurek 2013b]
- 0.0425 mM for 4-methylcatechol (pH 8.0, 35°C, free enzyme); Stenotrophomonas maltophilia [Wojcieszynska 2012]
- 0.0427 mM for phenol (pH 7.5, 40°C); Planococcus sp. (in: Bacteria) [Hupert-Kocurek 2012]
- 0.05 mM for 4-methylcatechol; Pseudomonas putida [Arciero 1985]
- 0.053 mM for catechol (pH 7.0, 35°C, mutant H24R/F168S/Q275R); Planococcus sp. (in: Bacteria) [Hupert-Kocurek 2013b]
- 0.0575 mM for 3,5-dimethylcatechol (mutant T249S); Pseudomonas stutzeri [Siani 2006]
- 0.06 mM for 3-methylcatechol (metapyrocatechase 1); Pseudomonas aeruginosa [Kataeva 1990]
- 0.0625 mM for 4-Fluorocatechol; Pseudomonas putida [Klecka 1981]
- 0.063 mM for O2 (immobilized enzyme); Pseudomonas putida [Iwaki 1982]
- 0.0636 mM for catechol (mutant T249G); Pseudomonas stutzeri [Siani 2006]
- 0.0738 mM for 3,5-dimethylcatechol (wildtype); Pseudomonas stutzeri [Siani 2006]
- 0.09 mM for catechol (pH 7.0, 35°C, wild-type enzyme); Planococcus sp. (in: Bacteria) [Hupert-Kocurek 2013b]
- 0.09774 mM for catechol (wild type enzyme, at pH 7.0 and 35°C); Planococcus sp. S5 [Hupert-Kocurek 2014b]
- 0.193 mM for 3-ethylcatechol (pH 7.4, 32.5°C); Halalkalibacterium ligniniphilum [Adewale 2021]
- 0.3 mM for catechol (pH and temperature not specified in the publication); Pseudomonas sp. HB01 [Hassan 2014b]
- 0.4 mM for catechol (pH not specified in the publication, temperature not specified in the publication); Pseudomonas sp. HA10 [Hassan 2017]
- 0.418 mM for 3-methylcatechol (pH 7.4, 32.5°C); Halalkalibacterium ligniniphilum [Adewale 2021]
- 0.434 mM for catechol (H199N mutant enzyme, pH 7.5, 25°C); Pseudomonas stutzeri [Viggiani 2004]
- 0.714 mM for catechol (H246N mutant enzyme, pH 7.5, 25°C); Pseudomonas stutzeri [Viggiani 2004]
- 1.1 mM for 4-methylcatechol; Pseudomonas putida [Klecka 1981]

kcat:
- comparison of kcat values of wild-type and mutant enzymes for catechol, 3-methylcatechol and 4-ethylcatechol; Pseudomonas putida [Cerdan 1994]
- kcat values of enzyme and hybrid proteins; Escherichia coli, Pseudomonas putida [Cerdan 1995]
- the hypoxic strains have enzymes with significantly higher substrate turnover rates for the nonhypoxic strains; Pseudomonas fluorescens, Pseudomonas sp., Pseudomonas putida, Burkholderia cepacia, Ralstonia pickettii [Kukor 1996]
- 0.2 s-1 for 3-methylcatechol (pH 7.4, 32.5°C); Halalkalibacterium ligniniphilum [Adewale 2021]
- 0.23 s-1 for 3,5-dimethylcatechol (mutant T249G); Pseudomonas stutzeri [Siani 2006]
- 0.36 s-1 for 3,5-dimethylcatechol (wildtype); Pseudomonas stutzeri [Siani 2006]
- 0.4 s-1 for 3,5-dimethylcatechol (mutant T249A); Pseudomonas stutzeri [Siani 2006]
- 0.4 s-1 for 3,5-dimethylcatechol (mutant T249G); Pseudomonas stutzeri [Siani 2006]
- 0.46 s-1 for catechol (H199N mutant enzyme, pH 7.5, 25°C); Pseudomonas stutzeri [Viggiani 2004]
- 0.47 s-1 for 3-ethylcatechol (pH 7.4, 32.5°C); Halalkalibacterium ligniniphilum [Adewale 2021]
- 0.58 s-1 for 3-methylcatechol (pH 7.5,25 °C); Saccharolobus solfataricus [Izzo 2005]
- 0.66 s-1 for 3,5-dimethylcatechol (wildtype); Pseudomonas stutzeri [Siani 2006]
- 0.76 s-1 for 4-methylcatechol (pH 7.5, 25°C); Saccharolobus solfataricus [Izzo 2005]
- 0.8 s-1 for catechol (mutant T249G); Pseudomonas stutzeri [Siani 2006]
- 1 s-1 for 3,5-dimethylcatechol (mutant T249A); Pseudomonas stutzeri [Siani 2006]
- 1.2 s-1 for 3,5-dimethylcatechol (mutant T249S); Pseudomonas stutzeri [Siani 2006]
- 1.3 s-1 for catechol (mutant T249A); Pseudomonas stutzeri [Siani 2006]
- 1.3 s-1 for catechol (pH 7.5, 25°C); Saccharolobus solfataricus [Izzo 2005]
- 1.6 s-1 for catechol (H246N mutant enzyme, pH 7.5, 25°C); Pseudomonas stutzeri [Viggiani 2004]
- 118 s-1 for 3-methylcatechol (wildtype); Pseudomonas stutzeri [Siani 2006]
- 128 s-1 for catechol (strain 1YdBTEX2, pH 7.5, 25°C); Pseudomonas sp. [Junca 2004]
- 148 s-1 for catechol (hybrid enzyme, pH 7.5, 25°C); Pseudomonas sp., Sphingomonas sp. [Okuta 2003]
- 150 s-1 for 3-methylcatechol (pH and temperature not specified in the publication); Pseudomonas sp. HB01 [Hassan 2014b]
- 17 s-1 for 3-methylcatechol (strain 1YB2, pH 7.5, 25°C); Pseudomonas sp. [Junca 2004]
- 17 s-1 for 4-Chlorocatechol (strain 1YB2, pH 7.5, 25°C); Pseudomonas sp. [Junca 2004]
- 180 s-1 for catechol (wildtype); Pseudomonas stutzeri [Siani 2006]
- 190 s-1 for 3-methylcatechol; Escherichia coli [Cerdan 1995]
- 2.6 s-1 for 3-methylcatechol (mutant T249G); Pseudomonas stutzeri [Siani 2006]
- 2.65 s-1 for 3,5-dimethylcatechol (mutant T249S); Pseudomonas stutzeri [Siani 2006]
- 200 s-1 for 2,3-Dihydroxybiphenyl (pH and temperature not specified in the publication); Pseudomonas sp. HB01 [Hassan 2014b]
- 200 s-1 for 3-methylcatechol (pH not specified in the publication, temperature not specified in the publication); Pseudomonas sp. HA10 [Hassan 2017]
- 200 s-1 for catechol (wild type enzyme, pH 7.5, 25°C); Pseudomonas stutzeri [Viggiani 2004]
- 238 s-1 for catechol (native enzyme, pH 7.5, 25°C); Sphingomonas sp. [Okuta 2003]
- 25 s-1 for 3-methylcatechol (strain 1YdBTEX2, pH 7.5, 25°C); Pseudomonas sp. [Junca 2004]
- 31.3 s-1 for catechol (25°C, pH 7.2, wild-type enzyme); Acinetobacter sp. [Takeo 2007a]
- 34.7 s-1 for catechol (25°C, pH 7.2, mutant enzyme E286K); Acinetobacter sp. [Takeo 2007a]
- 360 s-1 for catechol (pH and temperature not specified in the publication); Pseudomonas sp. HB01 [Hassan 2014b]
- 38 s-1 for catechol (strain 1YB2, pH 7.5, 25°C); Pseudomonas sp. [Junca 2004]
- 4.7 s-1 for 4-methylcatechol (pH 7.5, 60°C); Saccharolobus solfataricus [Izzo 2005]
- 400 s-1 for catechol (pH not specified in the publication, temperature not specified in the publication); Pseudomonas sp. HA10 [Hassan 2017]
- 45 s-1 for 4-Chlorocatechol (strain 1YdBTEX2, pH 7.5, 25°C); Pseudomonas sp. [Junca 2004]
- 490 s-1 for 3-methylcatechol; Pseudomonas putida [Cerdan 1995]
- 493 s-1 for catechol (native enzyme, pH 7.5, 25°C); Pseudomonas sp. [Okuta 2003]
- 5.2 s-1 for 3-methylcatechol (pH 7.5, 60°C); Saccharolobus solfataricus [Izzo 2005]
- 53 s-1 for 4-methylcatechol (strain 1YB2, pH 7.5, 25°C); Pseudomonas sp. [Junca 2004]
- 6.3 s-1 for 3-methylcatechol (mutant T249A); Pseudomonas stutzeri [Siani 2006]
- 60 s-1 for 2,2',3-trihydroxybiphenylether (pH and temperature not specified in the publication); Pseudomonas sp. HB01 [Hassan 2014b]
- 60.5 s-1 for 3-methylcatechol (mutant T249S); Pseudomonas stutzeri [Siani 2006]
- 64 s-1 for 4-methylcatechol (strain 1YdBTEX2, pH 7.5, 25°C); Pseudomonas sp. [Junca 2004]
- 690 s-1 for catechol; Escherichia coli [Cerdan 1995]
- 7.5 s-1 for catechol (mutant T249S); Pseudomonas stutzeri [Siani 2006]
- 7.8 s-1 for catechol (pH 7.5, 60°C); Saccharolobus solfataricus [Izzo 2005]
- 8.8 s-1 for catechol (Y255F mutant enzyme, pH 7.5, 25°C); Pseudomonas stutzeri [Viggiani 2004]
- 930 s-1 for 4-methylcatechol; Escherichia coli, Pseudomonas putida [Cerdan 1995]
- 930 s-1 for catechol; Pseudomonas putida [Cerdan 1995]

kcat/KM:
- 0.48 mM-1 s-1 for 3-methylcatechol (pH 7.4, 32.5°C); Halalkalibacterium ligniniphilum [Adewale 2021]
- 1300 mM-1 s-1 for catechol (pH 7.5, 60°C); Saccharolobus solfataricus [Izzo 2005]
- 1400 mM-1 s-1 for 3-methylcatechol (pH 7.5, 60°C); Saccharolobus solfataricus [Izzo 2005]
- 2.4 mM-1 s-1 for 3-ethylcatechol (pH 7.4, 32.5°C); Halalkalibacterium ligniniphilum [Adewale 2021]
- 250 mM-1 s-1 for 4-methylcatechol (pH 7.5, 25°C); Saccharolobus solfataricus [Izzo 2005]
- 340 mM-1 s-1 for 3-methylcatechol (pH 7.5,25 °C); Saccharolobus solfataricus [Izzo 2005]
- 400 mM-1 s-1 for 4-methylcatechol (pH 7.5, 60°C); Saccharolobus solfataricus [Izzo 2005]
- 810 mM-1 s-1 for catechol (pH 7.5, 25°C); Saccharolobus solfataricus [Izzo 2005]

Specific activity:
- 0.4 U/mg, purified enzyme; Geobacillus stearothermophilus [Sugimoto 2006]
- comparison of wild-type and mutant enzymes; Pseudomonas putida [Cerdan 1994]
- pDTG912 and pDTG901 are deletion derivatives of the cosmid pDTG900. pDTG912/A and pDTG912/B are subclones of pDTG912 in pK18. Activity of the enzyme related to pDTG912 = 0.012 micromol/min/mg, activity of the enzyme related to pDTG901 = 0.56 micromol/min/mg, no detectable activity of the enzyme related to pDTG912/A, no detactable activity of the enzyme related to pDTG912/B; Comamonas sp. [He 2007]
- 0.00073 µmol/min/mg (mutant enzyme A23T/F212S, with 3-methylcatechol as substrate, at pH 7.5, temperature not specified in the publication); Planococcus sp. S5 [Hupert-Kocurek 2014a]
- 0.0009 µmol/min/mg (mutant enzyme F191I/C268R/Y272H/V280A/Y293D, with 3-methylcatechol as substrate, at pH 7.5, temperature not specified in the publication); Planococcus sp. S5 [Hupert-Kocurek 2014a]
- 0.00108 µmol/min/mg (mutant enzyme H24R/F168S/Q275R, with 3-methylcatechol as substrate, at pH 7.5, temperature not specified in the publication); Planococcus sp. S5 [Hupert-Kocurek 2014a]
- 0.00125 µmol/min/mg (wild type enzyme, with 3-methylcatechol as substrate, at pH 7.0 and 35°C); Planococcus sp. S5 [Hupert-Kocurek 2015]
- 0.00138 µmol/min/mg (mutant enzyme R296Q, with 3-methylcatechol as substrate, at pH 7.5, temperature not specified in the publication); Planococcus sp. S5 [Hupert-Kocurek 2014a]
- 0.00155 µmol/min/mg (mutant enzyme M65T, with 3-methylcatechol as substrate, at pH 7.0 and 35°C); Planococcus sp. S5 [Hupert-Kocurek 2015]
- 0.0018 µmol/min/mg (wild type enzyme, with 3-methylcatechol as substrate, at pH 7.5, temperature not specified in the publication); Planococcus sp. S5 [Hupert-Kocurek 2014a]
- 0.00272 µmol/min/mg (mutant enzyme A23T/F212S, with 4-chlorocatechol as substrate, at pH 7.5, temperature not specified in the publication); Planococcus sp. S5 [Hupert-Kocurek 2014a]
- 0.00298 µmol/min/mg (mutant enzyme H24R/F168S/Q275R, with 4-chlorocatechol as substrate, at pH 7.5, temperature not specified in the publication); Planococcus sp. S5 [Hupert-Kocurek 2014a]
- 0.00547 µmol/min/mg (mutant enzyme H24R/F168S/Q275R, with 4-methylcatechol as substrate, at pH 7.5, temperature not specified in the publication); Planococcus sp. S5 [Hupert-Kocurek 2014a]
- 0.00572 µmol/min/mg (mutant enzyme H24R/F168S/Q275R, with catechol as substrate, at pH 7.5, temperature not specified in the publication); Planococcus sp. S5 [Hupert-Kocurek 2014a]
- 0.00806 µmol/min/mg (mutant enzyme A23T/F212S, with 4-methylcatechol as substrate, at pH 7.5, temperature not specified in the publication); Planococcus sp. S5 [Hupert-Kocurek 2014a]
- 0.00811 µmol/min/mg (mutant enzyme F191I/C268R/Y272H/V280A/Y293D, with 4-chlorocatechol as substrate, at pH 7.5, temperature not specified in the publication); Planococcus sp. S5 [Hupert-Kocurek 2014a]
- 0.0082 µmol/min/mg (substrate: catechol, pH 7.4, 32.5°C); Halalkalibacterium ligniniphilum [Adewale 2021]
- 0.00827 µmol/min/mg (mutant enzyme F191I/C268R/Y272H/V280A/Y293D, with catechol as substrate, at pH 7.5, temperature not specified in the publication); Planococcus sp. S5 [Hupert-Kocurek 2014a]
- 0.00878 µmol/min/mg (mutant enzyme A23T/F212S, with catechol as substrate, at pH 7.5, temperature not specified in the publication); Planococcus sp. S5 [Hupert-Kocurek 2014a]
- 0.00887 µmol/min/mg (pH 7.0, 35°C, mutant H24R/F168S/Q275R); Planococcus sp. (in: Bacteria) [Hupert-Kocurek 2013b]
- 0.00938 µmol/min/mg (wild type enzyme, with 4-chlorocatechol as substrate, at pH 7.0 and 35°C); Planococcus sp. S5 [Hupert-Kocurek 2015]
- 0.00963 µmol/min/mg (wild type enzyme, with 4-chlorocatechol as substrate, at pH 7.5, temperature not specified in the publication); Planococcus sp. S5 [Hupert-Kocurek 2014a]
- 0.01 µmol/min/mg (inductor 3,4-dihydroxybenzoic acid, cell-free extract from Stenotrophomonas maltophilia); Stenotrophomonas maltophilia [Guzik 2009]
- 0.01285 µmol/min/mg (pH 7.0, 35°C, mutant A23T/F212S); Planococcus sp. (in: Bacteria) [Hupert-Kocurek 2013b]
- 0.01487 µmol/min/mg (mutant enzyme F191I/C268R/Y272H/V280A/Y293D, with 4-methylcatechol as substrate, at pH 7.5, temperature not specified in the publication); Planococcus sp. S5 [Hupert-Kocurek 2014a]
- 0.018 µmol/min/mg (Intracellular enzyme activity of C23D in crude lysate); Pseudomonas putida [Cao 2008]
- 0.01966 µmol/min/mg (wild type enzyme, with catechol as substrate, at pH 7.5, temperature not specified in the publication); Planococcus sp. S5 [Hupert-Kocurek 2014a]
- 0.01973 µmol/min/mg (pH 7.0, 35°C, wild-type enzyme); Planococcus sp. (in: Bacteria) [Hupert-Kocurek 2013b]
- 0.02 µmol/min/mg (inductor benzoic acid, cell-free extract from Stenotrophomonas maltophilia); Stenotrophomonas maltophilia [Guzik 2009]
- 0.02062 µmol/min/mg (wild type enzyme, with 4-methylcatechol as substrate, at pH 7.5, temperature not specified in the publication); Planococcus sp. S5 [Hupert-Kocurek 2014a]
- 0.02065 µmol/min/mg (wild type enzyme, with catechol as substrate, at pH 7.0 and 35°C); Planococcus sp. S5 [Hupert-Kocurek 2015]
- 0.0214 µmol/min/mg (wild type enzyme, with 4-methylcatechol as substrate, at pH 7.0 and 35°C); Planococcus sp. S5 [Hupert-Kocurek 2015]
- 0.02223 µmol/min/mg (mutant enzyme R296Q, with 4-methylcatechol as substrate, at pH 7.5, temperature not specified in the publication); Planococcus sp. S5 [Hupert-Kocurek 2014a]
- 0.02245 µmol/min/mg (mutant enzyme M65T, with catechol as substrate, at pH 7.0 and 35°C); Planococcus sp. S5 [Hupert-Kocurek 2015]
- 0.02775 µmol/min/mg (mutant enzyme R296Q, with catechol as substrate, at pH 7.5, temperature not specified in the publication); Planococcus sp. S5 [Hupert-Kocurek 2014a]
- 0.0312 µmol/min/mg (mutant enzyme M65T, with 4-methylcatechol as substrate, at pH 7.0 and 35°C); Planococcus sp. S5 [Hupert-Kocurek 2015]
- 0.03187 µmol/min/mg (pH 5.0, 35°C, mutant R296Q); Planococcus sp. (in: Bacteria) [Hupert-Kocurek 2013b]
- 0.04 µmol/min/mg (inductor vanillic acid, cell-free extract from Stenotrophomonas maltophilia); Stenotrophomonas maltophilia [Guzik 2009]
- 0.04843 µmol/min/mg (mutant enzyme M65T, with 4-chlorocatechol as substrate, at pH 7.0 and 35°C); Planococcus sp. S5 [Hupert-Kocurek 2015]
- 0.054 µmol/min/mg (Activity is measured by following the formation of 2-hydroxymuconic semialdehyde spectrophotometrically at 375 nm); Arthrobacter citreus [Karigar 2006]
- 0.05605 µmol/min/mg (mutant enzyme R296Q, with 4-chlorocatechol as substrate, at pH 7.5, temperature not specified in the publication); Planococcus sp. S5 [Hupert-Kocurek 2014a]
- 0.37 µmol/min/mg (inductor catechol, cell-free extract from Stenotrophomonas maltophilia); Stenotrophomonas maltophilia [Guzik 2009]
- 10 µmol/min/mg (with 2,3-dihydroxybiphenyl, pH 7.5, 28°C); Pseudomonas sp. [Jeong 2003]
- 102 µmol/min/mg; Pseudomonas putida [Nozaki 1963]
- 113.8 µmol/min/mg; Pseudomonas sp. [Kim 1997]
- 15 µmol/min/mg (crude extract, in 20 mM NaH2PO4, pH 7.5, containing 1 mM catechol at 50°C); Pseudomonas putida [Huang 2010]
- 20 µmol/min/mg (activity is measured following the formation of 2-hydroxymuconate semialdehyde at 375 nm and 25°C.); Pseudomonas sp. [Tsirogianni 2005]
- 20 µmol/min/mg (with catechol, pH 7.5, 28°C); Pseudomonas sp. [Jeong 2003]
- 27.2 µmol/min/mg (pH 8.0, 30°C); Thauera sp. K11 [Xi 2018]
- 270 µmol/min/mg (free enzyme); Pseudomonas putida [Iwaki 1982]
- 272.2 µmol/min/mg; Pseudomonas putida [Winkler 1995]
- 300 µmol/min/mg (highest specific activity at arount 40°C for both wild-type and mutated C23O); Pseudomonas sp. [Wei 2009]
- 320 µmol/min/mg; Pseudomonas putida mt-2 [Nakai 1983]
- 320 µmol/min/mg (with 4-ethylcatechol, pH 7.5, 28°C); Pseudomonas sp. [Jeong 2003]
- 35 µmol/min/mg (metapyrocatechase 2); Pseudomonas aeruginosa [Kataeva 1990]
- 355.8 µmol/min/mg (substrate 4-methylcatechol, pH 8.0, 35°C, free enzyme); Stenotrophomonas maltophilia [Wojcieszynska 2012]
- 4.92 µmol/min/mg (inductor phenol, cell-free extract from Stenotrophomonas maltophilia); Stenotrophomonas maltophilia [Guzik 2009]
- 400 µmol/min/mg (wild-type enzyme); Pseudomonas putida [Cerdan 1994]
- 46 µmol/min/mg (immobilized enzyme); Pseudomonas putida [Iwaki 1982]
- 536 µmol/min/mg (crystallized enzyme); Pseudomonas putida [Kobayashi 1995]
- 593 µmol/min/mg (with 4-methylcatechol, pH 7.5, 28°C); Pseudomonas sp. [Jeong 2003]
- 6.9 µmol/min/mg (crude extracts of Pseudomonas putida); Pseudomonas putida [Winkler 1995]
- 60.3 µmol/min/mg (crude extracts of Escherichia coli); Pseudomonas putida [Winkler 1995]
- 68 µmol/min/mg (with 3-methylcatechol, pH 7.5, 28°C); Pseudomonas sp. [Jeong 2003]
- 802 µmol/min/mg (after 52.7fold purification, in 20 mM NaH2PO4, pH 7.5, containing 1 mM catechol at 50°C); Pseudomonas putida [Huang 2010]
- 9.7 µmol/min/mg; Pseudomonas putida [Takeo 2007b]
- 90 µmol/min/mg (metapyrocatechase 1); Pseudomonas aeruginosa [Kataeva 1990]
- 936.3 µmol/min/mg (substrate 4-methylcatechol, pH 8.0, 35°C, immobilized enzyme); Stenotrophomonas maltophilia [Wojcieszynska 2012]

Enzyme: EC 1.13.11.2: catechol 2,3-dioxygenase.

References:
[Arciero 1985] Arciero, D.M.; Orville, A.M.; Lipscomb, J.D. Water and nitric oxide binding by protocatechuate 4,5-dioxygenase and catechol 2,3-dioxygenase. Evidence for binding of exogenous ligands to the active site Fe2+ of extradiol dioxygenases (1985), J. Biol. Chem., 260, 14035-14044.
[Williams 1990] Williams, P.A.; Assinder, S.J.; Shaw, L.E. Construction of hybrid xylE genes between the two duplicate homologous genes from TOL plasmid pWW53: comparison of the kinetic properties of the gene products (1990), J. Gen. Microbiol., 136, 1583-1589.
[Hori 1973] Hori, K.; Hashimoto, T.; Nozaki, M. Kinetic studies on the reaction mechanism of dioxygenases (1973), J. Biochem., 74, 375-384.
[Nozaki 1963] Nozaki, M.; Kagamiyama, H.; Hayaishi, O. Metapyrocatechase, purification, crystallization and some properties (1963), Biochem. Z., 338, 582-590.
[Klecka 1981] Klecka, G.M.; Gibson, D.T. Inhibition of catechol 2,3-dioxygenase from Pseudomonas putida by 3-chlorocatechol (1981), Appl. Environ. Microbiol., 41, 1159-1165.
[Bartels 1984] Bartels, I.; Knackmusss, H.J.; Reineke, W. Suicide inactivation of catechol 2,3-dioxygenase from Pseudomonas putida mt-2 by 3-halocatechols (1984), Appl. Environ. Microbiol., 47, 500-505.
[Kataeva 1990] Kataeva, I.A.; Golovleva, L.A. Catechol 2,3-dioxygenases from Pseudomonas aeruginosa 2x (1990), Methods Enzymol., 188, 115-121.
[Iwaki 1982] Iwaki, M.; Nozaki, M. Immobilization of metapyrocatechase and its properties in comparison with the soluble enzyme (1982), J. Biochem., 91, 1549-1553.
[Nakai 1983] Nakai, C.; Hori, K.; Kagamiyama, H.; Nakazawa, T.; Nozaki, M. Purification, subunit structure, and partial amino acid sequence of metapyrocatechase (1983), J. Biol. Chem., 258, 2916-2922.
[Winkler 1995] Winkler, J.; Eltis, L.D.; Dwyer, D.F.; Rohde, M. Tetrameric structure and cellular location of catechol 2,3-dioxygenase (1995), Arch. Microbiol., 163, 65-69.
[Cerdan 1994] Cerdan, P.; Wasserfallen, A.; Rekik, M.; Timmis, K.N.; Harayama, S. Substrate specificity of catechol 2,3-dioxygenase encoded by TOL plasmid pWW0 of Pseudomonas putida and its relationship to cell growth (1994), J. Bacteriol., 176, 6074-6081.
[Kim 1997] Kim, K.P.; Seo, D.I.; Min, K.H.; Ka, J.O.; Park, Y.K.; Kim, C.K. Characteristics of catechol 2,3-dioxygenase produced by 4-chlorobenzoate-degrading Pseudomonas sp. S-47 (1997), J. Microbiol., 35, 295-299.
[Murakami 1998] Murakami, S.; Nakanishi, Y.; Kodama, N.; Takenaka, S.; Shinke, R.; Aoki, K. Purification, characterization, and gene analysis of catechol 2,3-dioxygenase from the aniline-assimilating bacterium Pseudomonas species AW-2 (1998), Biosci. Biotechnol. Biochem., 62, 747-752.
[Bertini 1994b] Bertini, I.; Briganti, F.; Scozzafava, A. Aliphatic and aromatic inhibitors binding to the active site of catechol 2,3-dioxygenase from Pseudomonas putida mt-2 (1994), FEBS Lett., 343, 56-60.
[Cerdan 1995] Cerdan, P.; Rekik, M.; Harayama, S. Substrate specificity differences between two catechol 2,3-dioxygenases encoded by the TOL and NAH plasmids from Pseudomonas putida (1995), Eur. J. Biochem., 229, 113-118.
[Kobayashi 1995] Kobayashi, T.; Ishida, T.; Horiike, K.; Takahara, Y.; Numao, N.; Nakazawa, A.; Nakazawa, T.; Nozaki, M. Overexpression of Pseudomonas putida catechol 2,3-dioxygenase with high specific activity by genetically engineered Escherichia coli (1995), J. Biochem., 117, 614-622.
[Kukor 1996] Kukor, J.J.; Olsen, R.H. Catechol 2,3-dioxygenases functional in oxygen-limited (hypoxic) environments (1996), Appl. Environ. Microbiol., 62, 1728-1740.
[Okuta 2003] Okuta, A.; Ohnishi, K.; Yagame, S.; Harayama, S. Intersubunit interaction and catalytic activity of catechol 2,3-dioxygenases (2003), Biochem. J., 371, 557-564.
[Jiang 2004] Jiang, Y.; Yang, X.; Liu, B.; Zhao, H.; Cheng, Q.; Cai, B. Catechol 2,3-dioxygenase from Pseudomonas sp. strain ND6: Gene sequence and enzyme characterization (2004), Biosci. Biotechnol. Biochem., 68, 1798-1800.
[Viggiani 2004] Viggiani, A.; Siani, L.; Notomista, E.; Birolo, L.; Pucci, P.; Di Donato, A. The role of the conserved residues His-246, His-199, and Tyr-255 in the catalysis of catechol 2,3-dioxygenase from Pseudomonas stutzeri OX1 (2004), J. Biol. Chem., 279, 48630-48639.
[Jeong 2003] Jeong, J.J.; Kim, J.H.; Kim, C.K.; Hwang, I.; Lee, K. 3- and 4-alkylphenol degradation pathway in Pseudomonas sp. strain KL28: genetic organization of the lap gene cluster and substrate specificities of phenol hydroxylase and catechol 2,3-dioxygenase (2003), Microbiology, 149, 3265-3277.
[Junca 2004] Junca, H.; Plumeier, I.; Hecht, H.J.; Pieper, D.H. Difference in kinetic behaviour of catechol 2,3-dioxygenase variants from a polluted environment (2004), Microbiology, 150, 4181-4187.
[Sugimoto 2006] Sugimoto, K.; Matsufuzi, K.; Ohnuma, H.; Senda, M.; Fukuda, M.; Senda, T. Crystallization and preliminary crystallographic analysis of the catechol 2,3-dioxygenase PheB from Bacillus stearothermophilus BR219 (2006), Acta Crystallogr. Sect. F, F62, 125-127.
[Tsirogianni 2005] Tsirogianni, E.; Aivaliotis, M.; Karas, M.; Tsiotis, G. Detection and characterisation of catechol 2,3-dioxygenase in an indigenous soil pseudomonad by MALDI-TOF MS using a column separation (2005), Biodegradation, 16, 181-186.
[Karigar 2006] Karigar, C.; Mahesh, A.; Nagenahalli, M.; Yun, D.J. Phenol degradation by immobilized cells of Arthrobacter citreus (2006), Biodegradation, 17, 47-55.
[Siani 2006] Siani, L.; Viggiani, A.; Notomista, E.; Pezzella, A.; Di Donato, A. The role of residue Thr249 in modulating the catalytic efficiency and substrate specificity of catechol-2,3-dioxygenase from Pseudomonas stutzeri OX1 (2006), FEBS J., 273, 2963-2976.
[He 2007] He, Z.; Parales, R.E.; Spain, J.C.; Johnson, G.R. Novel organization of catechol meta pathway genes in the nitrobenzene degrader Comamonas sp. JS765 and its evolutionary implication (2007), J. Ind. Microbiol. Biotechnol., 34, 99-104.
[Takeo 2007a] Takeo, M.; Nishimura, M.; Shirai, M.; Takahashi, H.; Negoro, S. Purification and characterization of catechol 2,3-dioxygenase from the aniline degradation pathway of Acinetobacter sp. YAA and its mutant enzyme, which resists substrate inhibition (2007), Biosci. Biotechnol. Biochem., 71, 1668-1675.
[Takeo 2007b] Takeo, M.; Nishimura, M.; Takahashi, H.; Kitamura, C.; Kato, D.; Negoro, S. Purification and characterization of alkylcatechol 2,3-dioxygenase from butylphenol degradation pathway of Pseudomonas putida MT4 (2007), J. Biosci. Bioeng., 104, 309-314.
[Cao 2008] Cao, B.; Geng, A.; Loh, K.C. Induction of ortho- and meta-cleavage pathways in Pseudomonas in biodegradation of high benzoate concentration: MS identification of catabolic enzymes (2008), Appl. Microbiol. Biotechnol., 81, 99-107.
[Wei 2009] Wei, J.; Zhou, Y.; Xu, T.; Lu, B. Rational design of catechol-2, 3-dioxygenase for improving the enzyme characteristics (2009), Appl. Biochem. Biotechnol., 162, 116-126.
[Guzik 2009] Guzik, U.; Gren, I.; Wojcieszynska, D.; Labuzek, S. Isolation and characterization of a novel strain of stenotrophomonas maltophilia possessing various dioxygenases for monocyclic hydrocarbon degradation (2009), Braz. J. Microbiol., 40, 285-291.
[Huang 2010] Huang, S.; Hsu, Y.; Wu, C.; Lynn, J.; Li, W. Thermal effects on the activity and structural conformation of catechol 2,3-dioxygenase from Pseudomonas putida SH1 (2010), J. Phys. Chem. B, 114, 987-992.
[Hupert-Kocurek 2012] Hupert-Kocurek, K.; Guzik, U.; Wojcieszynska, D. Characterization of catechol 2,3-dioxygenase from Planococcus sp. strain S5 induced by high phenol concentration (2012), Acta Biochim. Pol., 59, 345-351.
[Wojcieszynska 2012] Wojcieszynska, D.; Hupert-Kocurek, K.; Jankowska, A.; Guzik, U. Properties of catechol 2,3-dioxygenase from crude extract of Stenotrophomonas maltophilia strain KB2 immobilized in calcium alginate hydrogels (2012), Biochem. Eng. J., 66, 1-7.
[Hupert-Kocurek 2013b] Hupert-Kocurek, K.; Stawicka, A.; Wojcieszynska, D.; Guzik, U. Cloning and mutagenesis of catechol 2,3-dioxygenase Gene from the Gram-positive Planococcus sp. strain S5 (2013), J. Mol. Microbiol. Biotechnol., 23, 381-390.
[Izzo 2005] Izzo, V.; Notomista, E.; Picardi, A.; Pennacchio, F.; di Donato, A. The thermophilic archaeon Sulfolobus solfataricus is able to grow on phenol (2005), Res. Microbiol., 156, 677-689.
[Hupert-Kocurek 2014a] Hupert-Kocurek, K.; Wojcieszynska, D.; Guzik, U. Altering substrate specificity of catechol 2,3-dioxygenase from Planococcus sp. strain S5 by random mutagenesis (2014), Acta Biochim. Pol., 61, 705-710 .
[Hupert-Kocurek 2015] Hupert-Kocurek, K.; Wojcieszylska, D.; Guzik, U.; Borowski, T. A single amino acid substitution within catalytically non-active N-terminal domain of catechol 2,3-dioxygenase (C23O) increases enzyme activity towards 4-chlorocatechol (2015), J. Mol. Catal. B, 122, 64-71 .
[Hassan 2014b] Hassan, H.; Zein Eldein, A.; Rizk, N. Cloning and kinetic properties of Catechol 2,3-dioxygenase from novel alkaliphilic BTEX-degrading Pseudomonas sp. HB01 (2014), Life Sci. J., 11, 376-384 .
[Hupert-Kocurek 2014b] Hupert-Kocurek, K.; Wojcieszylska, D.; Guzik, U. Activity of a carboxyl-terminal truncated form of catechol 2,3-dioxygenase from Planococcus sp. S5 (2014), Sci. World J., 2014, 598518 .
[Liu 2019] Liu, Z.; Zhang, Y.; Bian, C.; Xia, T.; Gao, Y.; Zhang, X.; Wang, H.; Ma, H.; Hu, Y.; Wang, X. Highly sensitive microbial biosensor based on recombinant Escherichia coli overexpressing catechol 2,3-dioxygenase for reliable detection of catechol (2019), Biosens. Bioelectron., 126, 51-58 .
[Hassan 2017] Hassan, H.A.; Aly, A.A. Isolation and characterization of three novel catechol 2,3-dioxygenase from three novel haloalkaliphilic BTEX-degrading Pseudomonas strains (2017), Int. J. Biol. Macromol., 106, 1107 .
[Xi 2018] Xi, L.; Liu, D.; Wang, L.; Qiao, N.; Liu, J. Catechol 2,3-dioxygenase from a new phenolic compound degrader Thauera sp. K11 purification and biochemical characterization (2018), J. Basic Microbiol., 58, 255-262 .
[Zeng 2020] Zeng, X.H.; Du, H.; Zhao, H.M.; Xiang, L.; Feng, N.X.; Li, H.; Li, Y.W.; Cai, Q.Y.; Mo, C.H.; Wong, M.H.; He, Z.L. Insights into the binding interaction of substrate with catechol 2,3-dioxygenase from biophysics point of view (2020), J. Hazard. Mater., 391, 122211 .
[Li 2021] Li, J.; Li, Z.; Cao, M.; Liu, J. Expression and characterization of catechol 1,2-dioxygenase from Oceanimonas marisflavi 102-Na3 (2021), Protein Expr. Purif., 188, 105964 .
[Adewale 2021] Adewale, P.; Lang, A.; Huang, F.; Zhu, D.; Sun, J.; Ngadi, M.; Yang, T.C. A novel Bacillus ligniniphilus catechol 2,3-dioxygenase shows unique substrate preference and metal requirement (2021), Sci. Rep., 11, 23982 .